Curated chemical-gene interactions, Comparative Toxicogenomics Database (part 3 of 4)
Organism: Rattus norvegicus

- [the compound affects amino acid metabolic process] which results in decreased abundance of Leucine, in Urine (PMID 36868495)
- [the compound affects amino acid metabolic process] which results in decreased abundance of Leucine, in Serum (PMID 36868495)
- [the compound affects amino acid metabolic process] which results in decreased abundance of Methionine, in Liver (PMID 36868495)
- [the compound affects amino acid metabolic process] which results in decreased abundance of Methionine, in Serum (PMID 36868495)
- [the compound affects amino acid metabolic process] which results in decreased abundance of Phenylalanine, in Liver (PMID 36868495)
- [the compound affects amino acid metabolic process] which results in decreased abundance of Phenylalanine, in Urine (PMID 36868495)
- [the compound affects amino acid metabolic process] which results in decreased abundance of phosphopantothenic acid, in Liver (PMID 36868495)
- [the compound affects amino acid metabolic process] which results in decreased abundance of Proline, in Kidney (PMID 36868495)
- [the compound affects amino acid metabolic process] which results in decreased abundance of Proline, in Liver (PMID 36868495)
- [the compound affects amino acid metabolic process] which results in decreased abundance of Proline, in Serum (PMID 36868495)
- [the compound affects amino acid metabolic process] which results in decreased abundance of Pyrrolidonecarboxylic Acid, in Urine (PMID 36868495)
- [the compound affects amino acid metabolic process] which results in decreased abundance of stachydrine, in Serum (PMID 36868495)
- [the compound affects amino acid metabolic process] which results in decreased abundance of Tryptophan, in Liver (PMID 36868495)
- [the compound affects amino acid metabolic process] which results in decreased abundance of Tryptophan, in Urine (PMID 36868495)
- [the compound affects amino acid metabolic process] which results in decreased abundance of Tryptophan, in Serum (PMID 36868495)
- [the compound affects amino acid metabolic process] which results in decreased abundance of Tyrosine, in Liver (PMID 36868495)
- [the compound affects amino acid metabolic process] which results in decreased abundance of Tyrosine, in Urine (PMID 36868495)
- [the compound affects amino acid metabolic process] which results in decreased abundance of Tyrosine, in Serum (PMID 36868495)
- [the compound affects amino acid metabolic process] which results in increased abundance of 3-methyl-2-(methylamino)pentanoic acid, in Liver (PMID 36868495)
- [the compound affects amino acid metabolic process] which results in increased abundance of Pantothenic Acid, in Kidney (PMID 36868495)
- [the compound affects amino acid metabolic process] which results in increased abundance of Pantothenic Acid, in Serum (PMID 36868495)
- [the compound affects amino acid metabolic process] which results in increased abundance of phenylacetylglycine, in Kidney (PMID 36868495)
- [the compound affects amino acid metabolic process] which results in increased abundance of phenylacetylglycine, in Liver (PMID 36868495)
- the compound results in increased apoptotic DNA fragmentation, in Stomach, Epithelial Cells, Cells, Cultured (PMID 15133238)
- the compound inhibits the reaction [Rosiglitazone results in increased apoptotic process], in Aorta, Muscle, Smooth, Vascular, Cells, Cultured (PMID 12897060)
- the compound results in increased apoptotic process, in Stomach, Epithelial Cells, Cells, Cultured (PMID 15133238)
- the compound results in increased apoptotic process, in Intestines, Epithelial Cells, Cell Line (PMID 19148790)
- the compound results in increased apoptotic process, in Gastric Mucosa (PMID 19220725)
- the compound results in increased apoptotic process, in Pancreas, Cell Line, Tumor (PMID 32128977)
- Melatonin inhibits the reaction [the compound results in increased apoptotic process], in Gastric Mucosa (PMID 19220725)
- the compound affects carboxylic acid metabolic process, in Liver (PMID 36868495)
- the compound affects carboxylic acid metabolic process, in Urine (PMID 36868495)
- the compound affects carboxylic acid metabolic process, in Serum (PMID 36868495)
- the compound affects carboxylic acid metabolic process, in Plasma (PMID 38701902)
- [the compound affects carboxylic acid metabolic process] which results in decreased abundance of beta-hydroxyisovaleric acid, in Urine (PMID 36868495)
- [the compound affects carboxylic acid metabolic process] which results in decreased abundance of Glucaric Acid, in Urine (PMID 36868495)
- [the compound affects carboxylic acid metabolic process] which results in decreased abundance of gluconic acid, in Kidney (PMID 36868495)
- [the compound affects carboxylic acid metabolic process] which results in decreased abundance of hippuric acid, in Urine (PMID 36868495)
- [the compound affects carboxylic acid metabolic process] which results in decreased abundance of Ketoglutaric Acids, in Kidney (PMID 36868495)
- [the compound affects carboxylic acid metabolic process] which results in decreased abundance of Ketoglutaric Acids, in Serum (PMID 36868495)
- [the compound affects carboxylic acid metabolic process] which results in decreased abundance of phenylacetic acid, in Urine (PMID 36868495)
- [the compound affects carboxylic acid metabolic process] which results in decreased abundance of suberic acid, in Urine (PMID 36868495)
- [the compound affects carboxylic acid metabolic process] which results in increased abundance of 2-methylhippuric acid, in Kidney (PMID 36868495)
- [the compound affects carboxylic acid metabolic process] which results in increased abundance of hippuric acid, in Kidney (PMID 36868495)
- [the compound affects carboxylic acid metabolic process] which results in increased abundance of Homovanillic Acid, in Plasma (PMID 38701902)
- [the compound affects carboxylic acid metabolic process] which results in increased abundance of malic acid, in Liver (PMID 36868495)
- [the compound affects carboxylic acid metabolic process] which results in increased abundance of N-Acetylneuraminic Acid, in Kidney (PMID 36868495)
- [the compound affects carboxylic acid metabolic process] which results in increased abundance of N-Acetylneuraminic Acid, in Liver (PMID 36868495)
- the compound affects carnitine metabolic process, in Kidney (PMID 36868495)
- the compound affects carnitine metabolic process, in Liver (PMID 36868495)
- [the compound affects carnitine metabolic process] which results in increased abundance of Acetylcarnitine, in Liver (PMID 36868495)
- [the compound affects carnitine metabolic process] which results in increased abundance of butyrylcarnitine, in Kidney (PMID 36868495)
- [the compound affects carnitine metabolic process] which results in increased abundance of hexanoylcarnitine, in Liver (PMID 36868495)
- [the compound affects carnitine metabolic process] which results in increased abundance of linoleoylcarnitine, in Liver (PMID 36868495)
- the compound results in decreased cell chemotaxis, in Neutrophils (PMID 314231)
- the compound results in decreased cell chemotaxis, in Leukocytes, Mononuclear (PMID 314231)
- the compound inhibits the reaction [Lipopolysaccharides results in increased cell death], in Retina, Cells, Cultured (PMID 12967722)
- the compound results in decreased cell migration, in Intestine, Small, Duodenum (PMID 28342779)
- the compound inhibits the reaction [PRL protein results in increased cell population proliferation], in Lymph Nodes, Cell Line, Tumor (PMID 3097147)
- the compound affects cellular calcium ion homeostasis, in Intestine, Small, Epithelial Cells, Cell Line, Intracellular Space (PMID 33276066)
- myricetin inhibits the reaction [the compound affects cellular calcium ion homeostasis], in Intestine, Small, Epithelial Cells, Cell Line, Intracellular Space (PMID 33276066)
- Quercetin inhibits the reaction [the compound affects cellular calcium ion homeostasis], in Intestine, Small, Epithelial Cells, Cell Line, Intracellular Space (PMID 33276066)
- the compound results in decreased cellular metabolic process, in Pancreas, Cell Line, Tumor (PMID 32128977)
- the compound results in decreased cellular metabolic process, in Intestine, Small, Epithelial Cells, Cell Line (PMID 33276066)
- myricetin affects the reaction [the compound results in decreased cellular metabolic process], in Intestine, Small, Epithelial Cells, Cell Line (PMID 33276066)
- Quercetin inhibits the reaction [the compound results in decreased cellular metabolic process], in Intestine, Small, Epithelial Cells, Cell Line (PMID 33276066)
- the compound inhibits the reaction [[Carrageenan affects cholesterol metabolic process] which results in increased abundance of Cholesterol Esters], in Foot (PMID 34789018)
- the compound affects choline metabolic process, in Kidney (PMID 36868495)
- the compound affects choline metabolic process, in Liver (PMID 36868495)
- [the compound affects choline metabolic process] which results in decreased abundance of Choline, in Kidney (PMID 36868495)
- [the compound affects choline metabolic process] which results in decreased abundance of Choline, in Liver (PMID 36868495)
- [the compound affects choline metabolic process] which results in decreased abundance of Glycerylphosphorylcholine, in Kidney (PMID 36868495)
- the compound inhibits the reaction [Vanadates results in increased corticosterone secretion], in Serum (PMID 34431458)
- the compound affects creatine metabolic process, in Liver (PMID 36868495)
- [the compound affects creatine metabolic process] which results in increased abundance of butyrylcarnitine, in Liver (PMID 36868495)
- [the compound affects creatine metabolic process] which results in increased abundance of Creatine, in Liver (PMID 36868495)
- the compound affects creatinine metabolic process, in Urine (PMID 36868495)
- [the compound affects creatinine metabolic process] which results in decreased abundance of Creatinine, in Urine (PMID 36868495)
- the compound results in decreased cyclooxygenase pathway, in Aorta (PMID 32738273)
- the compound results in decreased cyclooxygenase pathway, in Mesenteric Arteries (PMID 32738273)
- the compound affects cytosine metabolic process, in Serum (PMID 36868495)
- [the compound affects cytosine metabolic process] which results in decreased abundance of Cytosine, in Serum (PMID 36868495)
- the compound affects deoxycytidine metabolic process, in Liver (PMID 36868495)
- the compound affects deoxycytidine metabolic process, in Urine (PMID 36868495)
- the compound affects deoxycytidine metabolic process, in Serum (PMID 36868495)
- [the compound affects deoxycytidine metabolic process] which results in decreased abundance of Deoxycytidine, in Liver (PMID 36868495)
- [the compound affects deoxycytidine metabolic process] which results in decreased abundance of Deoxycytidine, in Urine (PMID 36868495)
- [the compound affects deoxycytidine metabolic process] which results in decreased abundance of Deoxycytidine, in Serum (PMID 36868495)
- the compound affects deoxyribonucleoside metabolic process, in Urine (PMID 36868495)
- [the compound affects deoxyribonucleoside metabolic process] which results in decreased abundance of Thymidine, in Urine (PMID 36868495)
- Arginine inhibits the reaction [[the compound results in increased detection of oxidative stress] which results in decreased abundance of Glutathione], in Gastric Mucosa (PMID 37483153)
- Arginine inhibits the reaction [[the compound results in increased detection of oxidative stress] which results in decreased abundance of Nitrites], in Gastric Mucosa (PMID 37483153)
- Arginine inhibits the reaction [[the compound results in increased detection of oxidative stress] which results in decreased activity of CAT protein], in Gastric Mucosa (PMID 37483153)
- Arginine inhibits the reaction [[the compound results in increased detection of oxidative stress] which results in increased abundance of Malondialdehyde], in Gastric Mucosa (PMID 37483153)
- the compound affects detection of oxidative stress (PMID 35752295)
- [the compound affects detection of oxidative stress] which results in increased abundance of Thiobarbituric Acid Reactive Substances (PMID 35752295)
- the compound results in increased detection of oxidative stress, in Gastric Mucosa (PMID 37483153)
- [the compound results in increased detection of oxidative stress] which results in decreased abundance of Glutathione, in Gastric Mucosa (PMID 37483153)
- [the compound results in increased detection of oxidative stress] which results in decreased abundance of Nitrites, in Gastric Mucosa (PMID 37483153)
- [the compound results in increased detection of oxidative stress] which results in decreased activity of CAT protein, in Gastric Mucosa (PMID 37483153)
- [the compound results in increased detection of oxidative stress] which results in increased abundance of Malondialdehyde, in Gastric Mucosa (PMID 37483153)
- NG-Nitroarginine Methyl Ester inhibits the reaction [Arginine inhibits the reaction [[the compound results in increased detection of oxidative stress] which results in decreased abundance of Glutathione]], in Gastric Mucosa (PMID 37483153)
- NG-Nitroarginine Methyl Ester inhibits the reaction [Arginine inhibits the reaction [[the compound results in increased detection of oxidative stress] which results in increased abundance of Malondialdehyde]], in Gastric Mucosa (PMID 37483153)
- the compound inhibits the reaction [Vanadates results in decreased developmental process involved in reproduction], in Spermatogonia (PMID 34431458)
- the compound inhibits the reaction [Vanadates results in decreased developmental process involved in reproduction], in Spermatocytes (PMID 34431458)
- the compound inhibits the reaction [Vanadates results in decreased developmental process involved in reproduction], in Spermatids (PMID 34431458)
- the compound promotes the reaction [Deoxycholic Acid results in increased DNA synthesis involved in DNA replication], in Colon, Intestinal Mucosa (PMID 6438153)
- the compound results in increased DNA synthesis involved in DNA replication, in Colon, Intestinal Mucosa (PMID 6438153)
- the compound affects dopamine metabolic process, in Urine (PMID 36868495)
- [the compound affects dopamine metabolic process] which results in decreased abundance of Dopamine, in Urine (PMID 36868495)
- the compound affects D-ribose metabolic process, in Urine (PMID 36868495)
- [the compound affects D-ribose metabolic process] which results in decreased abundance of ribose-5-phosphate, in Urine (PMID 36868495)
- the compound inhibits the reaction [[Carrageenan affects homeostasis of number of cells] which results in decreased erythrocyte homeostasis], in Blood, Erythrocytes (PMID 34789018)
- the compound inhibits the reaction [Vanadates results in decreased estradiol 17-beta-dehydrogenase activity], in Testis (PMID 34431458)
- [Dexamethasone co-treated with Ascorbic Acid co-treated with the compound] results in increased fat cell differentiation, in Molar, Dental Pulp, Stem Cells, Cells, Cultured, Adipocytes (PMID 28758259)
- the compound affects fatty acid metabolic process, in Kidney (PMID 36868495)
- [the compound affects fatty acid metabolic process] which results in increased abundance of oleylamide, in Kidney (PMID 36868495)
- the compound affects glomerular filtration, in Kidney (PMID 2478751)
- aliskiren inhibits the reaction [the compound results in decreased glutathione biosynthetic process], in Stomach (PMID 27645307)
- Famotidine inhibits the reaction [the compound results in decreased glutathione biosynthetic process], in Gastric Mucosa (PMID 25926722)
- the compound inhibits the reaction [Freund's Adjuvant results in decreased glutathione biosynthetic process], in Joints (PMID 25698669)
- the compound promotes the reaction [morin inhibits the reaction [Freund's Adjuvant results in decreased glutathione biosynthetic process]], in Joints (PMID 25698669)
- the compound results in decreased glutathione biosynthetic process, in Stomach (PMID 27645307)
- the compound results in decreased glutathione biosynthetic process, in Gastric Mucosa (PMID 25926722)
- morin promotes the reaction [the compound inhibits the reaction [Freund's Adjuvant results in decreased glutathione biosynthetic process]], in Joints (PMID 25698669)
- Quercetin promotes the reaction [Famotidine inhibits the reaction [the compound results in decreased glutathione biosynthetic process]], in Gastric Mucosa (PMID 25926722)
- the compound affects glutathione metabolic process, in Gastric Mucosa (PMID 30580614)
- the compound affects glutathione metabolic process (PMID 35752295)
- [the compound affects glutathione metabolic process] which results in decreased abundance of Glutathione, in Gastric Mucosa (PMID 30580614)
- [the compound affects glutathione metabolic process] which results in decreased abundance of Glutathione (PMID 35752295)
- the compound inhibits the reaction [[Carrageenan affects glutathione metabolic process] which results in decreased abundance of Glutathione], in Foot (PMID 34789018)
- the compound results in increased glutathione metabolic process, in Liver (PMID 30252991)
- the compound results in increased glutathione metabolic process, in Kidney (PMID 30252991)
- the compound results in increased glutathione metabolic process, in Brain (PMID 30252991)
- [the compound results in increased glutathione metabolic process] which results in decreased abundance of Glutathione, in Liver (PMID 30252991)
- [the compound results in increased glutathione metabolic process] which results in decreased abundance of Glutathione, in Kidney (PMID 30252991)
- [the compound results in increased glutathione metabolic process] which results in decreased abundance of Glutathione, in Brain (PMID 30252991)
- paeonol inhibits the reaction [[the compound affects glutathione metabolic process] which results in decreased abundance of Glutathione], in Gastric Mucosa (PMID 30580614)
- Ranitidine inhibits the reaction [[the compound affects glutathione metabolic process] which results in decreased abundance of Glutathione], in Gastric Mucosa (PMID 30580614)
- the compound inhibits the reaction [Carrageenan results in decreased glutathione peroxidase activity], in Foot (PMID 34789018)
- the compound inhibits the reaction [Freund's Adjuvant results in decreased glutathione peroxidase activity], in Joints (PMID 25698669)
- the compound inhibits the reaction [Vanadates results in decreased glutathione peroxidase activity], in Testis (PMID 34431458)
- the compound promotes the reaction [morin inhibits the reaction [Freund's Adjuvant results in decreased glutathione peroxidase activity]], in Joints (PMID 25698669)
- the compound results in decreased glutathione peroxidase activity, in Stomach (PMID 28648817)
- morin promotes the reaction [the compound inhibits the reaction [Freund's Adjuvant results in decreased glutathione peroxidase activity]], in Joints (PMID 25698669)
- Ranitidine inhibits the reaction [the compound results in decreased glutathione peroxidase activity], in Stomach (PMID 28648817)
- Silymarin inhibits the reaction [the compound results in decreased glutathione peroxidase activity], in Stomach (PMID 28648817)
- the compound affects glycerophospholipid metabolic process, in Serum (PMID 36868495)
- [the compound affects glycerophospholipid metabolic process] which results in decreased abundance of Glycerylphosphorylcholine, in Serum (PMID 36868495)
- the compound affects heme metabolic process, in Liver (PMID 30252991)
- [the compound affects heme metabolic process] which results in increased abundance of Bilirubin, in Liver (PMID 30252991)
- the compound inhibits the reaction [Carrageenan affects hemoglobin metabolic process], in Blood (PMID 34789018)
- the compound affects heterocycle metabolic process, in Urine (PMID 36868495)
- the compound affects heterocycle metabolic process, in Serum (PMID 36868495)
- [the compound affects heterocycle metabolic process] which results in decreased abundance of xanthurenic acid, in Urine (PMID 36868495)
- [the compound affects heterocycle metabolic process] which results in increased abundance of pipecolic acid, in Serum (PMID 36868495)
- the compound affects histamine metabolic process, in Liver (PMID 36868495)
- [the compound affects histamine metabolic process] which results in decreased abundance of Histamine, in Liver (PMID 36868495)
- the compound inhibits the reaction [[Carrageenan affects homeostasis of number of cells] which affects neutrophil homeostasis], in Blood, Neutrophils (PMID 34789018)
- the compound inhibits the reaction [[Carrageenan affects homeostasis of number of cells] which affects platelet formation], in Blood Platelets (PMID 34789018)
- the compound inhibits the reaction [[Carrageenan affects homeostasis of number of cells] which results in increased leukocyte homeostasis], in Blood, Leukocytes (PMID 34789018)
- the compound affects hypoxanthine metabolic process, in Kidney (PMID 36868495)
- the compound affects hypoxanthine metabolic process, in Serum (PMID 36868495)
- [the compound affects hypoxanthine metabolic process] which results in decreased abundance of Hypoxanthine, in Kidney (PMID 36868495)
- [the compound affects hypoxanthine metabolic process] which results in increased abundance of Hypoxanthine, in Serum (PMID 36868495)
- the compound affects indole metabolic process, in Kidney (PMID 36868495)
- the compound affects indole metabolic process, in Urine (PMID 36868495)
- the compound affects indole metabolic process, in Serum (PMID 36868495)
- [the compound affects indole metabolic process] which results in decreased abundance of Serotonin, in Urine (PMID 36868495)
- [the compound affects indole metabolic process] which results in increased abundance of Indican, in Kidney (PMID 36868495)
- [the compound affects indole metabolic process] which results in increased abundance of Indican, in Serum (PMID 36868495)
- the compound results in increased inflammatory response, in Gastric Mucosa (PMID 30580614)
- paeonol inhibits the reaction [the compound results in increased inflammatory response], in Gastric Mucosa (PMID 30580614)
- the compound affects kynurenic acid metabolic process, in Kidney (PMID 36868495)
- the compound affects kynurenic acid metabolic process, in Urine (PMID 36868495)
- [the compound affects kynurenic acid metabolic process] which results in decreased abundance of Kynurenic Acid, in Urine (PMID 36868495)
- [the compound affects kynurenic acid metabolic process] which results in increased abundance of Kynurenic Acid, in Kidney (PMID 36868495)
- the compound affects L-ascorbic acid metabolic process, in Liver (PMID 36868495)
- [the compound affects L-ascorbic acid metabolic process] which results in decreased abundance of Ascorbic Acid, in Liver (PMID 36868495)
- the compound inhibits the reaction [Lipopolysaccharides results in increased leukocyte chemotaxis], in Peritoneum (PMID 18823975)
- the compound inhibits the reaction [N-Formylmethionine Leucyl-Phenylalanine results in increased leukocyte chemotaxis] (PMID 18823975)
- the compound results in increased leukocyte migration involved in inflammatory response, in Intestine, Small (PMID 37676835)
- the compound results in increased leukocyte tethering or rolling, in Venules (PMID 7783059)
- the compound results in increased leukocyte tethering or rolling, in Mesenteric Veins (PMID 11159720)
- Losartan inhibits the reaction [the compound results in increased leukocyte tethering or rolling], in Mesenteric Veins (PMID 11159720)
- tenidap inhibits the reaction [the compound results in increased leukocyte tethering or rolling], in Venules (PMID 7783059)
- aliskiren inhibits the reaction [the compound results in increased lipid catabolic process], in Stomach (PMID 27645307)
- Famotidine inhibits the reaction [the compound results in increased lipid catabolic process], in Stomach (PMID 27645307)
- Famotidine inhibits the reaction [the compound results in increased lipid catabolic process], in Gastric Mucosa (PMID 25926722)
- the compound affects lipid catabolic process, in Pancreas, Cell Line, Tumor (PMID 32128977)
- the compound affects lipid catabolic process, in Gastric Mucosa (PMID 30580614)
- [the compound affects lipid catabolic process] which results in increased abundance of Malondialdehyde, in Pancreas, Cell Line, Tumor (PMID 32128977)
- [the compound affects lipid catabolic process] which results in increased abundance of Malondialdehyde, in Gastric Mucosa (PMID 30580614)
- [the compound co-treated with morin] inhibits the reaction [Freund's Adjuvant results in increased lipid catabolic process], in Joints (PMID 25698669)
- the compound inhibits the reaction [Freund's Adjuvant results in increased lipid catabolic process], in Joints (PMID 25698669)
- the compound results in increased lipid catabolic process, in Liver, Microsomes (PMID 31542)
- the compound results in increased lipid catabolic process, in Stomach, Epithelial Cells, Cell Line (PMID 22653900)
- the compound results in increased lipid catabolic process, in Intestines, Epithelial Cells, Cell Line (PMID 22653900)
- the compound results in increased lipid catabolic process, in Stomach (PMID 27645307, 28648817)
- the compound results in increased lipid catabolic process, in Gastric Mucosa (PMID 25926722)
- paeonol inhibits the reaction [[the compound affects lipid catabolic process] which results in increased abundance of Malondialdehyde], in Gastric Mucosa (PMID 30580614)
- Quercetin promotes the reaction [Famotidine inhibits the reaction [the compound results in increased lipid catabolic process]], in Gastric Mucosa (PMID 25926722)
- Ranitidine inhibits the reaction [[the compound affects lipid catabolic process] which results in increased abundance of Malondialdehyde], in Gastric Mucosa (PMID 30580614)
- Ranitidine inhibits the reaction [the compound results in increased lipid catabolic process], in Stomach (PMID 28648817)
- rebamipide inhibits the reaction [the compound results in increased lipid catabolic process], in Stomach, Epithelial Cells, Cell Line (PMID 22653900)
- rebamipide inhibits the reaction [the compound results in increased lipid catabolic process], in Intestines, Epithelial Cells, Cell Line (PMID 22653900)
- Silymarin inhibits the reaction [the compound results in increased lipid catabolic process], in Stomach (PMID 28648817)
- [Dexamethasone co-treated with Ascorbic Acid co-treated with the compound] results in increased lipid droplet formation, in Molar, Dental Pulp, Stem Cells, Cells, Cultured, Adipocytes (PMID 28758259)
- the compound inhibits the reaction [[Carrageenan results in increased lipid oxidation] which results in increased abundance of Malondialdehyde], in Foot (PMID 34789018)
- the compound inhibits the reaction [Deoxycholic Acid results in increased lipid oxidation], in Colon, Intestinal Mucosa (PMID 6438153)
- the compound inhibits the reaction [[Deoxycholic Acid results in increased lipid oxidation] which results in increased abundance of Malondialdehyde], in Colon, Intestinal Mucosa (PMID 6438153)
- the compound inhibits the reaction [[Vanadates results in increased lipid oxidation] which results in increased abundance of Malondialdehyde], in Testis (PMID 34431458)
- the compound results in decreased lipid oxidation, in Colon, Intestinal Mucosa (PMID 6438153)
- [the compound results in decreased lipid oxidation] which results in decreased abundance of Malondialdehyde, in Colon, Intestinal Mucosa (PMID 6438153)
- the compound results in increased lipid oxidation, in Liver (PMID 30252991)
- the compound results in increased lipid oxidation, in Kidney (PMID 30252991)
- the compound results in increased lipid oxidation, in Brain (PMID 30252991)
- [the compound results in increased lipid oxidation] which results in increased abundance of Thiobarbituric Acid Reactive Substances, in Liver (PMID 30252991)
- [the compound results in increased lipid oxidation] which results in increased abundance of Thiobarbituric Acid Reactive Substances, in Kidney (PMID 30252991)
- [the compound results in increased lipid oxidation] which results in increased abundance of Thiobarbituric Acid Reactive Substances, in Brain (PMID 30252991)
- the compound promotes the reaction [Deoxycholic Acid results in increased lipoxygenase pathway], in Colon, Intestinal Mucosa (PMID 6438153)
- the compound promotes the reaction [[Deoxycholic Acid results in increased lipoxygenase pathway] which results in increased abundance of 12-Hydroxy-5,8,10,14-eicosatetraenoic Acid], in Colon, Intestinal Mucosa (PMID 6438153)
- the compound results in increased lipoxygenase pathway, in Colon, Intestinal Mucosa (PMID 6438153)
- [the compound results in increased lipoxygenase pathway] which results in increased abundance of 12-Hydroxy-5,8,10,14-eicosatetraenoic Acid, in Colon, Intestinal Mucosa (PMID 6438153)
- the compound inhibits the reaction [Carrageenan results in decreased locomotion involved in locomotory behavior], in Foot (PMID 34789018)
- CAT protein inhibits the reaction [[the compound co-treated with Iron co-treated with Hydrogen Peroxide] results in increased membrane lipid catabolic process], in Liver, Microsomes (PMID 12093485)
- Deferoxamine inhibits the reaction [[the compound co-treated with Iron co-treated with Hydrogen Peroxide] results in increased membrane lipid catabolic process], in Liver, Microsomes (PMID 12093485)

Compound: Indomethacin (MeSH D007213)
